Pathway figure: Schematic diagram illustrates the nuclear factor of activated T cells 1 (NFAT1)-MDM2 pathway in breast cancer
Paper: Experimental Therapy of Advanced Breast Cancer: Targeting NFAT1–MDM2–p53 Pathway. Jiang-Jiang Qin, et al. Prog Mol Biol Transl Sci. 2017;151:195-216. PMC6663080, F2
Automatic matches of the figure's words to Homo sapiens gene names (unchecked): PPP3CC, PPP3CA, MDM2, PPP3CB, PPP3R1, PPP3R2, NFATC3, NFAT5, NFATC1, NFATC2, NFATC4

Caption: The schematic diagram illustrates the nuclear factor of activated T cells 1 (NFAT1)-MDM2 pathway in breast cancer. In the cytoplasm, calcineurin dephosphorylates NFAT1 and induces its nuclear translocation. NFAT1 can also be rephosphorylated by various kinases. In the nucleus, the dephosphorylated NFAT1 interacts with multiple transcriptional partners to activate the transcription of MDM2. MDM2 targets itself for ubiquitination and degradation.
